Imam2013 - Metabolic network in Rhodobacter sphaeroides (iRsp1140) (BioModels MODEL1304240000): Starch and sucrose metabolism
Organism: Cereibacter sphaeroides
9 reactions and 7 genes.

reaction | equation | compartment | EC | gene rule | PMID
RXN0841: alpha amylase domain-containing protein | Maltose + H2O <=> 2 D-Glucose | cytosol | - | RSP_1370 | -
RXN0842 | Sucrose + H2O <=> D-Fructose + D-Glucose | cytosol | - | RSP_1370 | -
RXN0843: putative beta-glucosidase A | Cellobiose + H2O <=> 2 D-Glucose | cytosol | - | RSP_2874 | -
RXN1708: Dextrin 6-alpha-D-glucanohydrolase | Dextrin + 5 H2O <=> 6 D-Glucose | cytosol | - | RSP_1370 | -
RXN0844: OtsA trehalose-6-phosphate synthase | UDP-glucose + D-Glucose6-phosphate <=> UDP + alpha,alpha'-Trehalose6-phosphate + H | cytosol | - | RSP_0948 | -
RXN0845: putative trehalose-6-phosphate phosphatase | alpha,alpha'-Trehalose6-phosphate + H2O => alpha,alpha-Trehalose + Orthophosphate | cytosol | - | RSP_0949 | -
RXN0846: putative trehalose synthase | Maltose <=> alpha,alpha-Trehalose | cytosol | - | RSP_2446 | -
RXN0847: glycogen synthase | ADP-glucose => ADP + Glycogen + H | cytosol | - | RSP_2885 | -
RXN0849: glycogen phosphorylase | Glycogen + Orthophosphate => D-Glucose1-phosphate | cytosol | - | RSP_2887 | -